Cellular regulatory networks mediated by substrate-specific citrullination of PAD isoforms
Roles of peptidylarginine deiminase (PAD) and protein citrullination in viral infections. Kaili Wang, et al. Front Microbiol. 2026 Mar 31;17(NA). PMC13076322, F3

Cellular regulatory networks mediated by substrate-specific citrullination of PAD isoforms. This schematic summarizes core cellular functions and disease-associated pathways regulated by multiple PAD isoforms through the citrullination of specific substrates. (i) Histone modifications: PAD2 catalyzes the citrullination of histone H3 to form CitH3, a hallmark of SARS-CoV-2 infection linked to the regulation of gene transcription, DNA damage repair, and apoptotic pathways. PAD4 primarily mediates histone H4 citrullination, modulating the expression of estrogen receptor target genes (e.g., TFF1) and the p53 pathway, thereby influencing cell cycle arrest, DNA repair, and apoptosis. (ii) Structural protein modifications: The citrullination of cytoskeletal proteins (e.g., vimentin and β-catenin) and central nervous system-specific proteins (e.g., GFAP and MBP) by PAD enzymes is crucial for regulating cell morphology and maintaining neural structure and function, respectively. (iii) Metabolic and proliferative regulation: The chromodomain helicase DNA-binding protein 4(CHD4) controls the levels of PAD1 and PAD3, which in turn regulate glycolysis and cancer cell proliferation through citrullination of PKM2. (iv) Inflammatory and immune responses: PAD4 modulates inflammatory responses by activating NF-κB and facilitating its nuclear translocation, and triggers NETs release. Created with BioRender (BioRender.com)
